A KEGG ortholog group

Reactions catalysed:
- 1-(5-Phospho-D-ribosyl)-5-amino-4-imidazolecarboxylate <=> Aminoimidazole ribotide + CO2 (R04209)

Pathways:
- Purine metabolism (map00230)
- Metabolic pathways (map01100)
- Biosynthesis of secondary metabolites (map01110)

Modules:
- De novo purine biosynthesis, PRPP + glutamine => IMP (M00048)

Functional classification:
- Enzymes > 4. Lyases > 4.1  Carbon-carbon lyases > 4.1.1  Carboxy-lyases > 4.1.1.21  this ortholog

This ortholog is phosphoribosylaminoimidazole carboxylase.
KEGG ortholog K11808
Symbol: ADE2
EC: 4.1.1.21

Genes in model organisms:
- Saccharomyces cerevisiae (budding yeast): ADE2
- Arabidopsis thaliana (thale cress): AT2G37690
- Schizosaccharomyces pombe (fission yeast): ade6
- Oryza sativa japonica (Japanese rice): 4327345

Cross-references:
- GO: 0004638

References:
- Stotz A and Linder P. The ADE2 gene from Saccharomyces cerevisiae: sequence and new vectors. Gene 95:91-8 (1990) PMID:2253890
- Firestine SM et al. Biochemical role of the Cryptococcus neoformans ADE2 protein in fungal de novo purine biosynthesis. Arch Biochem Biophys 351:123-34 (1998) PMID:9500840
